Isoquinoline alkaloid biosynthesis in Zea mays
Subsystem of Published model iRS1563, a genome-scale metabolic model of Zea mays. It holds 2 reactions and 7 genes.
The model file names no subsystems; reactions are grouped by the subsystem or pathway that their identifiers have in BiGG, VMH, KEGG or MetaCyc, so a group may be only a fragment of its pathway.

- NADH + Oxygen + H+ + Tyramine → H2O + NAD+ + Dopamine in the cytoplasm. Monophenol,L-dopa:oxygen oxidoreductase, encoded by LOC100193331 or LOC100193331.
- NADP+ + Morphine ⇌ NADPH + H+ + Morphinone in the cytoplasm. morphine:NAD(P)+ 6-oxidoreductase, encoded by LOC100382364 and LOC100191321 and LOC542137 and LOC100280566 and GRMZM2G100770 and LOC100283053.